P-type Cu(2+) transporter
Rhea reaction RHEA:10376

Enzyme classification: EC 7.2.2.9, P-type Cu(2+) transporter
Equation: Cu(2+)(in) + ATP + H2O = Cu(2+)(out) + ADP + phosphate + H(+)
Left side:
- Cu(2+) [copper(2+)] (inside): CHEBI:29036; formula Cu, charge 2; SMILES [Cu+2]
- ATP [ATP(4−)]: CHEBI:30616; formula C10H12N5O13P3, charge -4; SMILES Nc1ncnc2c1ncn2[C@@H]1O[C@H](COP(=O)([O-])OP(=O)([O-])OP(=O)([O-])[O-])[C@@H](O)[C@H]1O
- H2O [water]: CHEBI:15377; formula H2O, charge 0; SMILES O
Right side:
- Cu(2+) [copper(2+)] (outside): CHEBI:29036; formula Cu, charge 2; SMILES [Cu+2]
- ADP [ADP(3−)]: CHEBI:456216; formula C10H12N5O10P2, charge -3; SMILES Nc1ncnc2c1ncn2[C@@H]1O[C@H](COP(=O)([O-])OP(=O)([O-])[O-])[C@@H](O)[C@H]1O
- phosphate [hydrogenphosphate]: CHEBI:43474; formula HO4P, charge -2; SMILES O=P([O-])([O-])O
- H(+) [hydron]: CHEBI:15378; formula H, charge 1; SMILES [H+]
Reaction SMILES (left to right): [Cu+2].NC1=NC=NC2=C1N=CN2[C@@H]1O[C@H](COP(=O)([O-])OP(=O)([O-])OP(=O)([O-])[O-])[C@@H](O)[C@H]1O.[H]O[H]>>[Cu+2].NC1=NC=NC2=C1N=CN2[C@@H]1O[C@H](COP(=O)([O-])OP(=O)([O-])[O-])[C@@H](O)[C@H]1O.O=P([O-])([O-])O.[H+]
Status: approved, transport across a membrane, chemically balanced.
Gene Ontology function: GO:0043682 P-type divalent copper transporter activity
Cross-references: EcoCyc TRANS-RXN-178; MetaCyc TRANS-RXN-178

Enzymes curated in Swiss-Prot (12 proteins, 9 organisms):
- Arabidopsis thaliana (Mouse-ear cress): PAA2, Copper-transporting ATPase PAA2, chloroplastic (B9DFX7)
- Archaeoglobus fulgidus (strain ATCC 49558 / DSM 4304 / JCM 9628 / NBRC 100126 / VC-16): copB, Copper-exporting P-type ATPase B (O30085)
- Helicobacter pylori (Campylobacter pylori): copA, Copper-transporting ATPase (O08462); copA, Copper-transporting ATPase (P77871); copA, Copper-transporting ATPase (Q59467)
- Helicobacter pylori (strain ATCC 700392 / 26695) (Campylobacter pylori): copA, Copper-transporting ATPase (P55989)
- Helicobacter pylori (strain J99 / ATCC 700824) (Campylobacter pylori J99): copA, Copper-transporting ATPase (Q9ZM69)
- Rhizobium leguminosarum bv. viciae: actP, Copper-transporting P-type ATPase (Q9X5V3)
- Rhizobium meliloti (strain 1021) (Ensifer meliloti) (Sinorhizobium meliloti): actP1, Copper-transporting ATPase 1 (P58341); actP2, Copper-transporting ATPase 2 (P58342)
- Sinorhizobium medicae (strain WSM419) (Ensifer medicae): actP, Copper-transporting P-type ATPase (Q9X5X3)
- Synechococcus sp. (strain ATCC 27144 / PCC 6301 / SAUG 1402/1) (Anacystis nidulans): synA, Probable copper-transporting ATPase SynA (P07893)

Literature: PMID:22663904, PMID:12876283
